6-methoxyflavone
Rattus norvegicus, Comparative Toxicogenomics Database, MeSH C000593132

Effects on cell and tissue processes:
- 6-methoxyflavone inhibits the reaction [[Cisplatin affects mechanosensory behavior] which results in increased behavioral response to pain], in Foot (PMID 28962077)
- 6-methoxyflavone inhibits the reaction [Cisplatin results in increased behavioral response to pain], in Foot (PMID 28962077)
- 6-methoxyflavone inhibits the reaction [Streptozocin results in increased behavioral response to pain], in Foot (PMID 38865809)
- 6-methoxyflavone inhibits the reaction [Streptozocin results in increased behavioral response to pain], in Vulva (PMID 38865809)
- 6-methoxyflavone inhibits the reaction [[Streptozocin results in increased behavioral response to pain] which results in increased response to heat], in Foot (PMID 38865809)
- 6-methoxyflavone inhibits the reaction [[Streptozocin results in decreased locomotion involved in locomotory behavior] which results in decreased exploration behavior] (PMID 38865809)
- 6-methoxyflavone inhibits the reaction [Streptozocin results in decreased neuromuscular process controlling balance] (PMID 38865809)
- 6-methoxyflavone inhibits the reaction [Cisplatin results in decreased response to heat], in Foot (PMID 28962077)
